A KEGG ortholog group

Pathways
  Endocytosis (map04144)
  AMPK signaling pathway (map04152)

Functional classification
  KEGG Orthology (KO) > Brite Hierarchies > Protein families: genetic information processing > Membrane trafficking
  KEGG Orthology (KO) > Brite Hierarchies > Protein families: signaling and cellular processes > Exosome
  KEGG Orthology (KO) > Brite Hierarchies > Protein families: signaling and cellular processes > GTP-binding proteins
  Membrane trafficking > Exocytosis > Small GTPases and associated proteins > Rab GTPases
  Membrane trafficking > Protein recycling > Rab GTPases and associated proteins > Rab GTPases
  Exosome > Exosomal proteins > Exosomal proteins of haemopoietic cells  (B-cell, T-cell, DC-cell, reticulocyte, and mast cell)
  Exosome > Exosomal proteins > Exosomal proteins of other body fluids (saliva and urine)
  Exosome > Exosomal proteins > Exosomal proteins of colorectal cancer cells
  Exosome > Exosomal proteins > Exosomal proteins of bladder cancer cells
  GTP-binding proteins > Small (monomeric) G-proteins > Rab Family > Rab8/10/13 [OT]

This ortholog is Ras-related protein Rab-10.
KEGG ortholog K07903
Symbol: RAB10

Genes in model organisms
  Homo sapiens (human): RAB10
  Mus musculus (house mouse): Rab10
  Drosophila melanogaster (fruit fly): Rab10
  Caenorhabditis elegans (nematode): rab-10
  Rattus norvegicus (rat): Rab10
  Danio rerio (zebrafish): rab10

References
  Hutagalung AH and Novick PJ. Role of Rab GTPases in membrane traffic and cell physiology. Physiol Rev 91:119-49 (2011) doi:10.1152/physrev.00059.2009
